NCAM1
Organism: Homo sapiens

Complexes listed under this subunit:
NCAM1 x3 [PDB; PDB:2vkx, PDB:2vkw, PDB:3mtr, PDB:2e3v, PDB:5aea]